Mir190b (MGI:MGI:3718457)
Organism: Mus musculus
Type: Gene Ontology causal activity model

Annotated activities:
- Mir190b acts causally upstream of or within cellular response to leukemia inhibitory factor [expression pattern: PMID 20439489]